Homeobox protein Hox-B9 (HOXB9, UniProt P17482)

Organism: Homo sapiens

Function:
Sequence-specific transcription factor which is part of a developmental regulatory system that provides cells with specific positional identities on the anterior-posterior axis.

Regulation:
Protein BTG2 activates (+) Homeobox protein Hox-B9